Pathway figure: Schematic integration of FUSCC molecular subtyping of TNBC
Paper: Applications of Metabolomics to the Clinical Management of Breast Cancer: New Perspectives for Diagnosis, Treatment and Prognosis. Yuqiu Li, et al. Int J Mol Sci. 2026 Mar;27(5). PMC12984177, F2
Candidate Homo sapiens genes, from OCR of the figure and alias matching: ERBB2, CDKN2A, CDK4, FASN, STAT3, C2, C3

Caption: Schematic integration of FUSCC molecular subtyping of TNBC. TNBCs are classified as four major subtypes: luminal androgen receptor (LAR), immunomodulatory (IM), basal-like immune-suppressed (BLIS), and mesenchymal (MES) subtype. Each subtype is characterized by distinct genomic alterations, signaling pathway activation, and potential therapeutic targets. Additionally, three metabolic pathway subtypes are highlighted as MPS1, MPS2, and MPS3 subtypes. The LAR subtype almost corresponds to the MPS1, which is further stratified as the metabolomic C1 subtype. The BLIS subtype almost aligns with MPS2 and encompasses the metabolomic C2 and C3 subtypes
